Pathway figure: Cross talk between components of ER stress and the redox signaling pathway
Paper: The aftermath of the interplay between the endoplasmic reticulum stress response and redox signaling. Kashi Raj Bhattarai, et al. Exp Mol Med. 2021 Feb;53(2):151-167. PMC8080639, F2

Caption: During various pathological conditions, unfolded or misfolded proteins are increased in the ER. During oxidative protein folding in the ER, ROS are generated during electron transfer between PDI and ERO1α. ROS associated with UPR signaling can activate an antioxidant response, such as Nrf2 or can increase ROS generation by activating ERO1 or NOX. Furthermore, ROS are increased in the ER through the association of PDI with ROS, generating Nox4. Although the major site of calcium is in the ER, under stress conditions, calcium may flow to the mitochondrial outer membrane through calcium release channels, such as IP3R or RyR. Increased calcium overload in mitochondria subsequently increases ROS generation. The increased calcium load and ROS in mitochondria may lead to opening of the mitochondrial permeability transition pore, which may cause the release of proapoptotic factors. High oxidative stress during this condition is critical for inducing mitochondrial dysfunction and vice versa. Overall, we suggest that the ER stress response can induce ER or mitochondrial dysfunction, which may increase oxidative stress by dysregulating disulfide bond formation, impairing oxidative protein folding, or the inducing certain UPR genes (e.g., CHOP) where oxidative stress is reversible, which may depend on redox homeostasis (see the text for more details). ER endoplasmic reticulum, ROS reactive oxygen species, PDI protein disulfide isomerase, ERO1α endoplasmic reticulum oxidoreduction 1α, NOX NADPH oxidase, IP3R inositol 1,4,5-trisphosphate receptors, RyR ryanodine receptors.
